Purine metabolism; rn01100 Metabolic pathways; rn01120 Microbial metabolism in diverse environments in Acinetobacter baumannii ATCC 19606 = CIP 70.34 = JCM 6841
Subsystem of Curated model of A. baumannii ATCC 19606 (BioModels MODEL2406250008), a genome-scale metabolic model of Acinetobacter baumannii ATCC 19606 = CIP 70.34 = JCM 6841. It holds 6 reactions and 8 genes.

1. xanthine:NAD+ oxidoreductase (R02103), EC 1.17.1.4
   Xanthine + NAD+ + H2O <-> Urate + NADH + H+  (cytoplasm)
   Genes: PROKKA_02187 and PROKKA_02188

2. 5-hydroxyisourate amidohydrolase (R06601), EC 3.5.2.17
   H2O + 5-Hydroxyisourate <-> 5-Hydroxy-2-oxo-4-ureido-2,5-dihydro-1H-imidazole-5-carboxylate  (cytoplasm)
   Genes: PROKKA_01252 and PROKKA_02426

3. 5-hydroxy-2-oxo-4-ureido-2,5-dihydro-1H-imidazole-5-carboxylate carboxy-lyase [(S)-allantoin-forming] (R06604), EC 4.1.1.97
   5-Hydroxy-2-oxo-4-ureido-2,5-dihydro-1H-imidazole-5-carboxylate -> CO2 + (S)-Allantoin  (cytoplasm)
   Genes: PROKKA_01251

4. (S)-allantoin amidohydrolase (R02425), EC 3.5.2.5
   H2O + (S)-Allantoin <-> Allantoate  (cytoplasm)
   Genes: PROKKA_01250

5. Allantoate amidinohydrolase (R02422), EC 3.5.3.4
   Allantoate + H2O <-> (-)-Ureidoglycolate + Urea  (cytoplasm)
   Genes: PROKKA_01256

6. (S)-ureidoglycolate amidohydrolase (decarboxylating) (R00469), EC 4.3.2.3
   (-)-Ureidoglycolate + H2O -> Glyoxylate + 2 Ammonia + CO2  (cytoplasm)
   Genes: PROKKA_01257